MNXR176128: RXN-11671.c

Reaction: 1-hexadecanoyl-2-(9Z,12Z-octadecadienoyl)-sn-glycero-3-phosphocholine + H(+) + O2 + NADPH = 1-palmitoyl-2-vernoloyl-phosphatidylcholine + NADP(+) + H2O
Mass and charge balanced.
Compounds:
- 1-hexadecanoyl-2-(9Z,12Z-octadecadienoyl)-sn-glycero-3-phosphocholine (MNXM1107143; chebi:73002), C42H80NO8P, charge 0, SMILES CCCCC/C=C\C/C=C\CCCCCCCC(=O)O[C@H](COC(=O)CCCCCCCCCCCCCCC)COP(=O)([O-])OCC[N+](C)(C)C
- H(+) (MNXM1; mnx:PROTON), H, charge 1, SMILES [H+]
- O2 (MNXM735438; chebi:15379), O2, charge 0, SMILES O=O
- NADPH (MNXM738702; chebi:57783), C21H26N7O17P3, charge -4, SMILES NC(=O)C1=CN([C@@H]2O[C@H](COP(=O)([O-])OP(=O)([O-])OC[C@H]3O[C@@H](N4C=NC5=C4N=CN=C5N)[C@H](OP(=O)([O-])[O-])[C@@H]3O)[C@@H](O)[C@H]2O)C=CC1
- 1-palmitoyl-2-vernoloyl-phosphatidylcholine (MNXM13935; metacycM:CPD-12644), C42H80NO9P, charge 0, SMILES CCCCCCCCCCCCCCCC(=O)OC[C@H](COP(=O)([O-])OCC[N+](C)(C)C)OC(=O)CCCCCCC/C=C\CC1OC1CCCCC
- NADP(+) (MNXM5; chebi:58349), C21H25N7O17P3, charge -3, SMILES NC(=O)C1=CC=C[N+]([C@@H]2O[C@H](COP(=O)([O-])OP(=O)([O-])OC[C@H]3O[C@@H](N4C=NC5=C4N=CN=C5N)[C@H](OP(=O)([O-])[O-])[C@@H]3O)[C@@H](O)[C@H]2O)=C1
- H2O (WATER; mnx:WATER), H2O, charge 0, SMILES [H]O[H]
EC numbers: 1.14.13.-

The same reaction in each source database:
- ModelSEED rxn22041 (RXN-11671.c): NADPH + O2 + H+ + 1-16:0-2-18:2-phosphatidylcholine = H2O + NADP + 1-palmitoyl-2-vernoloyl-phosphatidylcholine
